HEM4 (SGD:S000005804)
GO-CAM causal activity model. Organism: Saccharomyces cerevisiae S288C.

Annotated activities:
- HEM4 acts in heme biosynthetic process [PMID 14559249]
- HEM4 has uroporphyrinogen-III synthase activity [PMID 7597845]